Role of CTLA4 in the Proliferation and Survival of Chronic Lymphocytic Leukemia
Role of CTLA4 in the Proliferation and Survival of Chronic Lymphocytic Leukemia. Amit K. Mittal, et al. PLoS One. 2013;8(8):e70352. PMC3731360, Figure 6

Panel A: When CLL cells express low CD38, but high CTLA4, CTLA4 inhibits the CD38/BCR signaling pathway at multiple levels. CTLA4 downregulates NFATC2 and proliferation-associated molecules such as c-Fos and c-Myc. Downregulation of NFATC2 may also be associated with an autoregulatory loop for CTLA4, which would downregulate CTLA4 transcription. CTLA4 also downregulates the expression of Bcl-2, thus decreasing the survival of CLL cells. CTLA4 inhibits the expression of STAT1, thus deregulating the JAK/STAT pathway and inhibiting CLL cell growth. Panel B: When CLL cells express high CD38, but low CTLA4, activated CD38/BCR signaling upregulates downstream molecules in the pathway, such as NFATC2, c-Fos, and Bcl-2. These molecules will increase proliferation and survival of CLL cells. Low expression of CTLA4 does not interfere with the expression of STAT1, which favors CLL cell growth.

Text mining of the figure suggests these Homo sapiens genes: CTLA4, CD38, BCR, ZAP70, VAV3, STAT1, NFATC2, BCL2, MYC
